4-tert-octylphenol
Poecilia reticulata, Comparative Toxicogenomics Database, MeSH C105260

4-tert-octylphenol results in increased activity of protein:
- ESR1 (PMID 24689804)
